dalbavancin
Homo sapiens, Comparative Toxicogenomics Database, MeSH C469289

Effects on cell and tissue processes:
- dalbavancin results in decreased viral entry into host cell, in HEK293 Cells (PMID 26953343)
